sap130a (ZFIN:ZDB-GENE-070615-5)
Organism: Danio rerio
Type: Gene Ontology causal activity model

Annotated activities:
- sap130a acts causally upstream of or within larval locomotory behavior [genetic interaction: PMID 25533962]
- sap130a acts causally upstream of or within cardiac ventricle development [mutant phenotype: PMID 28530678]
- sap130a acts causally upstream of or within thigmotaxis [genetic interaction: PMID 25533962]
- sap130a acts causally upstream of or within floor plate formation [genetic interaction: PMID 25533962]